Causal activity model. Organism: Mus musculus.

1. activity of Cep78 [PMID 39747485]
   is causally upstream of or within single fertilization [PMID 39747485]

2. activity of Cep78 [PMID 39747485]
   is causally upstream of or within step 3 (spermatogenesis) [PMID 39747485]

3. spermatogenesis
   occurs in: sperm [PMID 39747485]

4. activity of Cep78 [PMID 39747485]
   is causally upstream of or within acrosome assembly [PMID 39747485]

5. activity of Cep78 [PMID 39747485]
   is causally upstream of or within spermatid differentiation [PMID 39747485]

6. activity of Cep78 [PMID 39747485]
   is causally upstream of or within sperm flagellum assembly [PMID 39747485]

Gene products: Cep78

Model: Cep78 mouse PMID:39747485